Complex: Calprotectin heterodimer
Organism: Mus musculus
Complex Portal accession: CPX-41
Assembly: Heterodimer

A Ca(2+), Mn(2+) and Zn(2+)-binding complex used by the innate immune system in a metal-withholding strategy that limits Mn(2+) and Zn(2+) availability at sites of infection. Calprotectin is expressed and released by neutrophils and epithelial cells, and exhibits broad-spectrum antimicrobial activity attributed to its metal-binding properties. Upon neutrophil activation or endothelial adhesion of monocytes, Calprotectin becomes secreted via a microtubule-mediated pathway and can thus serve as a marker for the influx of mononuclear phagocytes into the site of inflammation. Calprotectin is an endogenous ligand of toll-like receptor 4 (TLR4) and of the receptor for advanced glycation end products (RAGE) initiating signal transduction through NF-kappa-B pathways.

Properties: Each S100 subunit has two EF-hand domains which coordinate two Ca(2+) ions such that each heterodimer contains four distinct Ca(2+)-binding sites. In the absence of Ca(2+), the heterodimeric form of calprotectin predominates, whereas Ca(2+) binding results in formation of a tetrameric form. Each heterodimer contains two transition metal-ion binding sites at the dimer interface that are distinct from the Ca(2+)-binding sites - site 1 (His83 and His87 from S100A8, and His20 and Asp30 from S100A9) and site 2 which can exist as a His4 motif (His17 and His27 of S100A8 and His91 and His95 of S100A9 or a His6 motif (His103 and His105 of S100A9 provide the additional ligand). The heterodimer binds Zn2+ with low affinity.

Gene Ontology: regulation of toll-like receptor signaling pathway (GO:0034121); Toll-like receptor 4 binding (GO:0035662); RAGE receptor binding (GO:0050786); calprotectin complex (GO:1990660)

Components:
- manganese(2+) (CHEBI:29035), 1 copy
- zinc(2+) (CHEBI:29105)
- calcium(2+) (CHEBI:29108)
- S100a8 (Protein S100-A8, UniProt P27005), 1 copy
- S100a9 (Protein S100-A9, UniProt P31725), 1 copy

Disease: Increased serum levels of calprotectin are observed in rheumatoid arthritis, various autoimmune diseases, cystic fibrosis, chronical bronchitis, acute allograft rejection, gut inflammation as well as inflammatory dermatoses and abscesses. Calprotectin is an established faecal marker of inflammatory bowel disease (IBD). Also plays a role in in wound repair after skin injury.
Evidence: biological system reconstruction evidence based on orthology evidence used in manual assertion (ECO:0005544)
References: PMID 25597447, PMID 17050004